Enzyme: 3-hydroxypropionate dehydrogenase
EC 1.1.1.59
Class: Oxidoreductases > Acting on the CH-OH group of donors > With NAD+ or NADP+ as acceptor
Systematic name: 3-hydroxypropanoate:NAD+ oxidoreductase

Reaction
3-hydroxypropanoate + NAD+ = 3-oxopropanoate + NADH + H+

Reactions in KEGG
3-Hydroxypropanoate + NAD+ <=> 3-Oxopropanoate + NADH + H+ (R01608)

Substrates
3-hydroxypropanoate; NAD+

Products
3-oxopropanoate; NADH; H+

Pathways
beta-Alanine metabolism (map00410)
Propanoate metabolism (map00640)
Metabolic pathways (map01100)
Microbial metabolism in diverse environments (map01120)

Orthologs
3-hydroxyisobutyrate/3-hydroxypropionate dehydrogenase (HPD1, K23146): Arabidopsis AT4G20930

History
EC 1.1.1.59 created 1965

References
DEN H et al. Enzymatic conversion of beta-hydroxypropionate to malonic semialdehyde. J Biol Chem 234:1666-71 (1959) PMID:13672942
